A drug

Properties:
  Component: Zinc oxide, Lard, Hardened oil, White beeswax

Efficacy:
  Anti-inflammatory, Astringent

The drug described above: Zinc oxide, lard, hardened oil and white beeswax
KEGG drug D08835

Cross-references:
  PubChem: 96025518
